Reaction: NAD+ + ALDH9A1 <-> Enzyme-ligand complex (SABIO-RK)

Homo sapiens: aldehyde dehydrogenase (NAD+) (EC 1.2.1.3), ALDH9A1 (P49189). Source: Kinetic and structural analysis of human ALDH9A1 (PMID 30914451).
  - ALDH9A1 + NAD+ => Enzyme-ligand complex